EC 1.17.5.B2: carotenoid ketolase (quinone) (BRENDA)
Reaction: beta-carotene + benzoquinone + H2O = echinenone + benzoquinol + 2 H+
Class: Oxidoreductases > Acting on CH or CH2 groups > With a quinone or similar compound as acceptor
Synonyms: carotenoid ketolase, CrtO, CrtO ketolase

Protein in Synechocystis sp.: crtO (Q55808) (gene crtO) [Breitenbach 2013]
Reaction and mechanism in Synechocystis sp.: beta-carotene + benzoquinone + H2O = echinenone + benzoquinol + 2 H+ (proposed mechanism for the formation of the 4-keto group at the beta-ionone ring, overview) [Breitenbach 2013]
Substrates and products in Synechocystis sp.: 4,4'-dihydroxy-beta-carotene + benzoquinone -> canthaxanthin + benzoquinol (via 4-hydroxy-4'-oxo-beta-carotene) [Breitenbach 2013]; beta-carotene + benzoquinone + H2O -> echinenone + benzoquinol + 2 H+ [Breitenbach 2013]; CrtO substrate specificity, the enzyme is basically a mono ketolase, only small amounts of diketo canthaxanthin are formed due to the low relative turnover numbers for the mono ketoechinenone, overview. Also other carotenoids with an unsubstituted beta-ionone ring are utilized with low conversion rates by CrtO regardless of the substitutions at the other end of the molecule. The CrtO ketolase is independent of oxygen and utilizes an oxidized quinone as co-factor. The first catalytic step involved hydride transfer to the quinone. The stabilization reaction of the resulting carbo cation is a reaction with OH- forming a hydroxy group, the keto group results from two subsequent hydroxylations at the same C-atom and water elimination [Breitenbach 2013]
Cofactors in Synechocystis sp.: quinone [Breitenbach 2013]
Function in Synechocystis sp.: evolution (CrtO belongs to the CrtI family which comprises carotene desaturases and carotenoid oxidases. Phylogenetic tree of beta-carotene 4-ketolase CrtO and other enzymes related to bacterial phytoene desaturases CrtI including CrtN (4,4'-diapophytoene desaturase), CrtNb (4,4'-diapolycopene oxidase) and CrtNc (4,4'-diapolycopene-4,40-dial oxidase), overview) [Breitenbach 2013]; metabolism (CrtW and CrtO are two distinct non-homologous beta-carotene ketolases catalyzing the formation of echinenone and canthaxanthin) [Breitenbach 2013]; the CrtO reaction is fundamentally different to the CrtW ketolase reaction, EC 1.14.11.B16, which ketolates the same substrate to the same product in an oxygen-dependent dioxygenase reaction [Breitenbach 2013]
pH optimum in Synechocystis sp.: 7.8 (assay at) [Breitenbach 2013]
Temperature optimum in Synechocystis sp.: 28 °C (assay at) [Breitenbach 2013]
Cloning in Synechocystis sp.: gene crtO, phylogenetic tree, recombinant expression in Escherichia coli [Breitenbach 2013]
Purification in Synechocystis sp.: recombinant enzyme from Escherichia coli [Breitenbach 2013]
Names used in Synechocystis sp.: carotenoid ketolase [Breitenbach 2013]; CrtO [Breitenbach 2013]; CrtO ketolase [Breitenbach 2013]

References:
[Breitenbach 2013] Breitenbach, J.; Gerjets, T.; Sandmann, G. Catalytic properties and reaction mechanism of the CrtO carotenoid ketolase from the cyanobacterium Synechocystis sp. PCC 6803 (2013), Arch. Biochem. Biophys., 529, 86-91.